cfz-2, Protein CFZ-2 (Caenorhabditis elegans)

Lipid-related gene in the LIPID MAPS Proteome Database (LMP008265). Gene ID 178768. UniProt G5ECQ2, Q9U8U6.

Synonyms: CELE_F27E11.3
GO function: PDZ domain binding (IBA); Wnt-activated receptor activity (IBA); Wnt-protein binding (IBA)
GO process: axon guidance (IBA); brain development (IBA); canonical Wnt signaling pathway (IBA); gonad development (IBA); vasculature development (IBA)
GO component: cell projection (IBA); cytoplasm (IBA); integral component of membrane (IEA); plasma membrane (IBA)
Domains: Frizzled; Frizzled/SFRP; Frizzled_dom; GPCR, family 2-like